Pathway: GDP-L-fucose biosynthesis via de novo pathway
Organism: Arabidopsis thaliana (Mouse-ear cress)

Class: Nucleotide-sugar biosynthesis

Sub-pathway: GDP-L-fucose from GDP-alpha-D-mannose
Step 1 of 2: GDP-mannose 4,6 dehydratase 1, gene GMD1 (At5g66280), UniProt Q9SNY3, EC 4.2.1.47
  GDP-alpha-D-mannose = GDP-4-dehydro-alpha-D-rhamnose + H2O [RHEA:23820] PMID:12805618
  Cofactors: NADP(+)
  Function: Catalyzes the conversion of GDP-D-mannose to GDP-4-dehydro-6-deoxy-D-mannose.
Step 1 of 2: GDP-mannose 4,6 dehydratase 2, gene MUR1 (At3g51160), UniProt P93031, EC 4.2.1.47
  GDP-alpha-D-mannose = GDP-4-dehydro-alpha-D-rhamnose + H2O [RHEA:23820] PMID:9050909
  Cofactors: NADP(+)
  Function: Catalyzes the conversion of GDP-D-mannose to GDP-4-dehydro-6-deoxy-D-mannose.
Step 2 of 2: GDP-L-fucose synthase 1, gene GER1 (At1g73250), UniProt O49213, EC 1.1.1.271
  GDP-beta-L-fucose + NADP(+) = GDP-4-dehydro-alpha-D-rhamnose + NADPH + H(+) [RHEA:18885] PMID:10758496
  Function: Catalyzes the two-step NADP-dependent conversion of GDP-4-dehydro-6-deoxy-D-mannose to GDP-fucose, involving an epimerase and a reductase reaction. Not involved in the synthesis of GDP-L-galactose from GDP-D-mannose.
Step 2 of 2: Putative GDP-L-fucose synthase 2, gene GER2 (At1g17890), UniProt Q9LMU0, EC 1.1.1.271
  GDP-beta-L-fucose + NADP(+) = GDP-4-dehydro-alpha-D-rhamnose + NADPH + H(+) [RHEA:18885] PMID:16650000
  Function: Catalyzes the two-step NADP-dependent conversion of GDP-4-dehydro-6-deoxy-D-mannose to GDP-fucose, involving an epimerase and a reductase reaction.
